Tcrd-V8 (MGI:MGI:1927088)
GO-CAM causal activity model. Organism: Mus musculus.

Annotated activities:
- Tcrd-V8 acts causally upstream of or within cellular defense response [author statement supported by traceable reference: PMID 11034374]